1-(4-(2-(diphenylmethoxy)ethyl)piperazinyl)-3-phenylpropan-2-ol
organism not stated, Comparative Toxicogenomics Database, MeSH C452425

1-(4-(2-(diphenylmethoxy)ethyl)piperazinyl)-3-phenylpropan-2-ol binds to protein:
- SLC6A3 (PMID 11882001)
